Organism: Homo sapiens

Regulation collected from pathway and interaction resources:
CNTN1 (Contactin-1) acts on [this gene product] [Cellinker, HPRD, Ramilowski2015; PMID 12139915]
[this gene product] ([this gene product]) acts on [this gene product] [CellChatDB, Cellinker; PMID 32589946]
IGKV1-16 (Immunoglobulin kappa variable 1-16) acts on [this gene product] [Cellinker; PMID 12139915]
Binding partners, no direction known: LIN7A [Cui2007, Wang]; TAX1BP3 [Cui2007, Wang]; TXN [Cui2007, Wang]

Intercellular roles and location: adhesion, cell adhesion, cell surface, cell surface ligand, extracellular, intracellular, ligand, peripheral, plasma membrane, secreted

Target: CNTN2
Identifier: Q02246
Protein name: Contactin-2